Ma2007_HumanMetabol_woEnergy (BioModels MODEL2021729243) (part 8 of 11)

Publication: PMID 17882155

1172. R03516: [3-Methyl-2-oxobutanoate dehydrogenase (lipoamide)] => [3-Methyl-2-oxobutanoate dehydrogenase (lipoamide)] phosphate
1173. R03528: RS-CH2-CH(NH3+)COO- => RSH + NH3 + Pyruvate
1174. R03552: Acetyl-CoA + Histone <=> CoA + Acetylhistone
1175. R03553: 3'-Phosphoadenylyl sulfate + Keratan sulfate => Adenosine 3',5'-bisphosphate + Keratan sulfate
1176. R03557: R-CHOH-R' <=> R-CO-R'
1177. R03632: Protamine <=> O-Phosphoprotamine
1178. R03681: UDPglucose + Glycogenin => UDP + Glucosylglycogenin
1179. R03701: S-Adenosyl-L-methionine + Thiopurine => S-Adenosyl-L-homocysteine + Thiopurine S-methylether
1180. R03716: Chlordecone alcohol <=> Chlordecone
1181. R03779: Octanoyl-CoA + L-Carnitine => CoA + L-Octanoylcarnitine
1182. R03788: S-Adenosyl-L-methionine + m7G(5')pppAm => S-Adenosyl-L-homocysteine + m7G(5')pppm6Am (mRNA containing an N6,2'-O-dimethyladenosine cap)
1183. R03789: tRNA guanine + Queuine <=> tRNA queuine + Guanine
1184. R03805: S-Adenosyl-L-methionine + G(5')pppR-RNA => S-Adenosyl-L-homocysteine + m7G(5')pppR-RNA
1185. R03828: GTP + (5')ppPur-mRNA <=> Pyrophosphate + G(5')pppPur-mRNA
1186. R03840: 5'-Dephospho-DNA <=> 5'-Phospho-DNA
1187. R03862: L-Arginyl-tRNA(Arg) + Protein <=> tRNA + Peptidyl-L-arginine
1188. R03876: Ubiquitin + Protein lysine => AMP + Protein N-ubiquityllysine
1189. R03899: N1-Acetylspermine => N1-Acetylspermidine + 3-Aminopropanal + H2O2
1190. R03912: Peptidylglycine + Ascorbate => Peptidyl(2-hydroxyglycine) + Dehydroascorbate
1191. R03938: S-Adenosyl-L-methionine + Histone-L-lysine => S-Adenosyl-L-homocysteine + Histone N6-methyl-L-lysine
1192. R03983: Protein glutamine + Alkylamine => Protein N5-alkylglutamine + NH3
1193. R03986: UDP-sugar <=> UMP + Sugar 1-phosphate
1194. R03987: 3'-Phosphoadenylyl sulfate + Taurolithocholate => Adenosine 3',5'-bisphosphate + Taurolithocholate sulfate
1195. R03992: Tetradecanoyl-CoA + Glycylpeptide <=> CoA + N-Tetradecanoylglycylpeptide
1196. R04058: L-Glutaminyl-peptide => 5-Oxoprolyl-peptide + NH3
1197. R04064: 3'-Phosphoadenylyl sulfate + Heparin-glucosamine => Adenosine 3',5'-bisphosphate + Heparin-glucosamine 3-O-sulfate
1198. R04072: Dolichyl phosphate D-mannose + Protein <=> Dolichyl phosphate + O-D-Mannosylprotein
1199. R04073: Peptide L-aspartate + 2-Oxoglutarate => Peptide 3-hydroxy-L-aspartate + Succinate
1200. R04096: 3-Methylbutanoyl-CoA <=> 3-Methylcrotonyl-CoA
1201. R04120: Protein L-methionine + Oxidized thioredoxin <=> Protein L-methionine S-oxide + Thioredoxin
1202. R04176: NAD+ + ADP-D-ribosyl-acceptor <=> Nicotinamide + ADP-D-ribosyl-acceptor
1203. R04190: S-Adenosyl-L-methionine + Protein L-isoaspartate => S-Adenosyl-L-homocysteine + Protein L-isoaspartate methyl ester
1204. R04238: N-Substituted aminoacyl-tRNA <=> N-Substituted amino acid + tRNA
1205. R04239: Peptidyl-L-lysyl-peptide => Peptidyl-allysyl-peptide
1206. R04273: Peptidylproline (omega=180) <=> Peptidylproline (omega=0)
1207. R04274: RNA 3'-terminal-phosphate => RNA terminal-2',3'-cyclic-phosphate
1208. R04291: UDP-N-acetyl-D-glucosamine + Lysosomal-enzyme D-mannose <=> UMP + Lysosomal-enzyme N-acetyl-D-glucosaminyl-phospho-D-mannose
1209. R04314: DNA containing 6-O-methylguanine + Protein cysteine <=> Protein S-methyl-L-cysteine + DNA containing guanine
1210. R04319: trans-2,3-Didehydroacyl-CoA <=> trans,trans-2,3,4,5-Tetradehydroacyl-CoA
1211. R04328: 5alpha-Cholest-8-en-3beta-ol <=> Methostenol
1212. R04373: Glycoprotein N-acetyl-D-glucosaminyl-phospho-D-mannose <=> N-Acetyl-D-glucosamine + Glycoprotein phospho-D-mannose
1213. R04389: Heparosan-N-sulfate D-glucuronate <=> Heparosan-N-sulfate L-iduronate
1214. R04433: Reduced electron-transferring flavoprotein + Ubiquinone <=> Electron-transferring flavoprotein + Ubiquinol
1215. R04462: (3R)-3-Hydroxypalmitoyl-[acyl-carrier protein] <=> 2-Hexadecenoyl-[acyl-carrier protein]
1216. R04481: S-Adenosyl-L-methionine + 2-(3-Carboxy-3-aminopropyl)-L-histidine => S-Adenosyl-L-homocysteine + 2-[3-Carboxy-3-(methylammonio)propyl]-L-histidine
1217. R04483: 3beta-Hydroxy-4beta-methyl-5alpha-cholest-7-ene-4alpha-carboxylate <=> 4alpha-Methyl-5alpha-cholest-7-en-3-one
1218. R04496: S-Adenosyl-L-methionine + Protein C-terminal S-farnesyl-L-cysteine => S-Adenosyl-L-homocysteine + Protein C-terminal S-farnesyl-L-cysteine methyl ester
1219. R04501: 4,4-Dimethyl-5alpha-cholest-7-en-3beta-ol => 4beta-Hydroxymethyl-4alpha-methyl-5alpha-cholest-7-en-3beta-ol
1220. R04514: Phosphatidylcholine + Retinol-(cellular-retinol-binding-protein) <=> 2-Acyl-sn-glycero-3-phosphocholine + Retinyl-ester-(cellular-retinol-binding-protein)
1221. R04552: Alprostadil <=> (13E)-11alpha-Hydroxy-9,15-dioxoprost-13-enoate
1222. R04556: (5Z)-(15S)-11alpha-Hydroxy-9,15-dioxoprostanoate <=> (5Z,13E)-11alpha-Hydroxy-9,15-dioxoprost-13-enoate
1223. R04557: (5Z)-(15S)-11alpha-Hydroxy-9,15-dioxoprostanoate <=> (5Z,13E)-11alpha-Hydroxy-9,15-dioxoprost-13-enoate
1224. R04562: Biotin + Apo-[acetyl-CoA:carbon-dioxide ligase (ADP-forming)] => [Acetyl-CoA:carbon-dioxide ligase (ADP-forming)]
1225. R04563: Biotin + Apo-[methylmalonyl-CoA:pyruvate carboxytransferase] => [Methylmalonyl-CoA:pyruvate carboxytransferase]
1226. R04582: Biotin + Apo-[propionyl-CoA:carbon-dioxide ligase (ADP-forming)] => [Propionyl-CoA:carbon-dioxide ligase (ADP-forming)]
1227. R04604: Biotin + Apo-[3-methylcrotonoyl-CoA:carbon-dioxide ligase (ADP-forming)] => [3-Methylcrotonoyl-CoA:carbon-dioxide ligase (ADP-forming)]
1228. R04635: CMP-N-acetylneuraminate + alpha-N-Acetylneuraminyl-2,3-beta-D-galactosyl-1,3-N-acetyl-D- => CMP + alpha-N-Acetylneuraminyl-2,3-beta-D-galactose-1,3-(alpha-N-
1229. R04718: S-Adenosyl-L-methionine + Histone L-arginine => S-Adenosyl-L-homocysteine + Histone N-methyl-L-arginine
1230. R04729: (2S)-2-Methylacyl-CoA <=> (2R)-2-Methylacyl-CoA
1231. R04730: Detyrosinated alpha-tubulin + L-Tyrosine => alpha-Tubulin
1232. R04734: (6R)-6-(L-erythro-1,2-Dihydroxypropyl)-5,6,7,8-tetrahydro-4a- <=> (6R)-6-(L-erythro-1,2-Dihydroxypropyl)-7,8-dihydro-6H-pterin
1233. R05182: S-Adenosyl-L-methionine + [Methionine synthase]-cob(II)alamin => [Methionine synthase]-methylcob(I)alamin + S-Adenosyl-L-homocysteine
1234. R05327: UDP-N-acetyl-D-glucosamine + UDPglucuronate => Hyaluronate + UDP
1235. R05329: [eIF5A-precursor]-lysine + Spermidine <=> [eIF5A-precursor]-deoxyhypusine + 1,3-Diaminopropane
1236. R05635: Formyl-L-methionyl peptide => Methionyl peptide + Formate
1237. R05640: Lanosterol => 4,4-Dimethyl-5alpha-cholesta-8,14,24-trien-3beta-ol + Formate
1238. R05691: Lophenol <=> 4alpha-Methyl-5alpha-cholest-7-en-3-one
1239. R05707: Reduced riboflavin <=> Riboflavin
1240. R05727: Quinine => 3-Hydroxyquinine
1241. R05731: Obtusifoliol => 4alpha-Methyl-5alpha-ergosta-8,14,24(28)-trien-3beta-ol + Formate
1242. R05733: 4beta-Hydroxymethyl-4alpha-methyl-5alpha-cholest-7-en-3beta-ol => 3beta-Hydroxy-4beta-methyl-5alpha-cholest-7-ene-4alpha-carbaldehyde
1243. R05734: 3beta-Hydroxy-4beta-methyl-5alpha-cholest-7-ene-4alpha-carbaldehyde => 3beta-Hydroxy-4beta-methyl-5alpha-cholest-7-ene-4alpha-carboxylate
1244. R05736: 4,4-Dimethyl-5alpha-cholest-7-en-3beta-ol => 4beta-Hydroxymethyl-4alpha-methyl-5alpha-cholest-7-en-3beta-ol
1245. R05737: 4beta-Hydroxymethyl-4alpha-methyl-5alpha-cholest-7-en-3beta-ol => 3beta-Hydroxy-4beta-methyl-5alpha-cholest-7-ene-4alpha-carbaldehyde
1246. R05738: 3beta-Hydroxy-4beta-methyl-5alpha-cholest-7-ene-4alpha-carbaldehyde => 3beta-Hydroxy-4beta-methyl-5alpha-cholest-7-ene-4alpha-carboxylate
1247. R05755: S-Adenosyl-L-methionine + Arsenite => S-Adenosyl-L-homocysteine + Methylarsonate
1248. R05756: S-Adenosyl-L-methionine + Methylarsonite => S-Adenosyl-L-homocysteine + Dimethylarsinate
1249. R05777: Diphospho-myo-inositol polyphosphate => myo-Inositol polyphosphate
1250. R05779: 5-PP-InsP5 => myo-Inositol hexakisphosphate
1251. R05792: 3-(Acyloxy)acyl group of bacterial toxin => 3-Hydroxyacyl group of bacterial toxin + Fatty acid
1252. R05798: 3'-Phosphoadenylyl sulfate + Heparan sulfate alpha-D-glucosaminide => Adenosine 3',5'-bisphosphate + [Heparan sulfate]-glucosamine 3-sulfate
1253. R05799: myo-Inositol hexakisphosphate <=> 1-Diphosinositol pentakisphosphate
1254. R05804: D-Glucose <=> AMP + D-Glucose 6-phosphate
1255. R05861: D-Alanine => Pyruvate + NH3 + H2O2
1256. R06015: GDP-L-fucose + (GlcNAc)4 (Man)3 (Asn)1 <=> GDP + (GlcNAc)4 (LFuc)1 (Man)3 (Asn)1 (G00178)
1257. R01595: Arachidonate => 5(S)-HPETE
1258. R03057: Leukotriene A4 <=> Leukotriene B4
1259. R03059: Leukotriene A4 => Leukotriene C4
1260. RE3116: Leukotriene A4 <=> 5,12-DiHETE
1261. RE3118: Leukotriene A4 <=> 5-oxo-(7E,9E,11Z,14Z)-eicosatetraenoate
1262. RE3117: Leukotriene A4 <=> 5,6-DiHETE
1263. R03866: Leukotriene B4 => 20-OH-Leukotriene B4
1264. RE3010: Leukotriene B4 <=> 12-oxo-leukotriene B4
1265. R03867: Leukotriene C4 => Leukotriene D4
1266. RE3551: 20-Hydroxy-leukotriene E4 <=> 20-oxo-leukotriene E4
1267. RE3011: 20-OH-Leukotriene B4 <=> 20-oxo-leukotriene B4
1268. RE3014: 20-OH-Leukotriene B4 => 20-dihydroxyleukotriene B4
1269. R03058: 5(S)-HPETE <=> Leukotriene A4
1270. RE0596: Leukotriene D4 <=> Glycine + Leukotriene E4
1271. RE3550: Leukotriene E4 => 20-Hydroxy-leukotriene E4
1272. RE2360: Leukotriene E4 <=> N-acetyl-leukotriene E4
1273. RE1820: D,L-amino acid anion + 10,11-dihydro-12R-hydroxy-leukotriene C4 <=> 5-L-Glutamyl amino acid + 10,11-dihydro-12R-hydroxy-leukotriene D4
1274. RE3012: 20-oxo-leukotriene B4 <=> 20-carboxy-leukotriene-B4
1275. RE3017: 20-oxo-leukotriene B4 <=> 20-dihydroxyleukotriene B4
1276. RE3016: 20-carboxy-leukotriene-B4 <=> 20-trihydroxy-leukotriene-B4
1277. RE3597: 20-carboxy-leukotriene-B4 <=> 20-COOH-10,11-dihydro-LTB4
1278. RE3562: 20-carboxy-leukotriene-B4 <=> 20-CoA-20-oxo-leukotriene B4
1279. RE3015: 20-dihydroxyleukotriene B4 => 20-trihydroxy-leukotriene-B4
1280. RE3307: 6-trans-leukotriene B4 <=> 5-oxo-6-trans-leukotriene B4
1281. RE3313: 6E-12-epi-LTB4 <=> 5-oxo-6E-12-epi-LTB4
1282. RE3431: 10,11-dihydro-leukotriene B4 <=> 10,11-dihydro-12-epi-leukotriene B4
1283. RE3434: 10,11-dihydro-leukotriene B4 => 20-OH-10,11-dihydro-leukotriene B4
1284. RE3446: 10,11-dihydro-leukotriene B4 <=> 10,11-dihydro-LTB4-CoA
1285. RE3436: 20-OH-10,11-dihydro-leukotriene B4 => 10,11-dihydro-20-dihydroxy-LTB4
1286. RE3018: 12-oxo-leukotriene B4 => 12-oxo-20-hydroxy-leukotriene B4
1287. RE1818: 12-oxo-leukotriene B4 <=> 12-oxo-c-LTB3
1288. RE3430: 12-oxo-leukotriene B4 <=> 10,11-dihydro-12-oxo-LTB4
1289. RE1821: 10,11-dihydro-12R-hydroxy-leukotriene D4 <=> Glycine + 10,11-dihydro-12R-hydroxy-leukotriene E4
1290. RE3019: 12-oxo-20-hydroxy-leukotriene B4 => 12-oxo-20-dihydroxy-leukotriene B4
1291. RE3020: 12-oxo-20-dihydroxy-leukotriene B4 => 12-oxo-20-trihydroxy-leukotriene B4
1292. RE3021: 12-oxo-20-dihydroxy-leukotriene B4 <=> 12,20-dioxo-leukotriene B4
1293. RE3022: 12-oxo-20-trihydroxy-leukotriene B4 <=> 12-oxo-20-carboxy-leukotriene B4
1294. RE3308: 5-oxo-6-trans-leukotriene B4 <=> 6,7-dihydro-5-oxo-leukotriene B4
1295. RE3335: 6,7-dihydro-5-oxo-leukotriene B4 <=> 5-oxo-12(R)-hydroxy-eicosa-8E,10E,14Z-trienoyl-CoA
1296. RE3309: 6,7-dihydro-5-oxo-leukotriene B4 <=> 6,7-dihydro-leukotriene B4
1297. RE3340: 3(S),12(S)-dihydroxy-5-oxo-eicosa-8E,10E,14Z-trienoyl-CoA <=> 3,5-dioxo-12(S)-hydroxy-eicosa-8E,10E,14Z-trienoyl-CoA
1298. RE3342: 3,5-dioxo-12(S)-hydroxy-eicosa-8E,10E,14Z-trienoyl-CoA <=> 3-oxo-10(S)-hydroxy-octadeca-6E,8E,12Z-trienoyl-CoA
1299. RE3343: 3-oxo-10(S)-hydroxy-octadeca-6E,8E,12Z-trienoyl-CoA <=> 3-oxo-10(S)-hydroxy-octadeca-6E,8E,12Z-trienoate
1300. RE3344: 5-oxo-12(S)-hydroxy-eicosa-2E,8E,10E,14Z-tetraenoyl-CoA <=> 3(S),12(S)-dihydroxy-5-oxo-eicosa-8E,10E,14Z-trienoyl-CoA
1301. RE3341: 5-oxo-12(S)-hydroxy-eicosa-8E,10E,14Z-trienoyl-CoA => 5-oxo-12(S)-hydroxy-eicosa-2E,8E,10E,14Z-tetraenoyl-CoA
1302. RE3345: 6,7-dihydro-5-oxo-12-epi-LTB4 <=> 5-oxo-12(S)-hydroxy-eicosa-8E,10E,14Z-trienoyl-CoA
1303. RE3312: 6,7-dihydro-5-oxo-12-epi-LTB4 <=> 6,7-dihydro-12-epi-LTB4
1304. RE3338: 3(S),12(R)-dihydroxy-5-oxo-eicosa-8E,10E,14Z-trienoyl-CoA <=> 3,5-dioxo-12(R)-hydroxy-eicosa-8E,10E,14Z-trienoyl-CoA
1305. RE3336: 3,5-dioxo-12(R)-hydroxy-eicosa-8E,10E,14Z-trienoyl-CoA <=> 3-oxo-10(R)-hydroxy-octadeca-6E,8E,12Z-trienoyl-CoA
1306. RE3339: 3-oxo-10(R)-hydroxy-octadeca-6E,8E,12Z-trienoyl-CoA <=> 3-oxo-10(R)-hydroxy-octadeca-6E,8E,12Z-trienoate
1307. RE3337: 5-oxo-12(R)-hydroxy-eicosa-2E,8E,10E,14Z-tetraenoyl-CoA <=> 3(S),12(R)-dihydroxy-5-oxo-eicosa-8E,10E,14Z-trienoyl-CoA
1308. RE3334: 5-oxo-12(R)-hydroxy-eicosa-8E,10E,14Z-trienoyl-CoA => 5-oxo-12(R)-hydroxy-eicosa-2E,8E,10E,14Z-tetraenoyl-CoA
1309. RE3311: 5-oxo-6E-12-epi-LTB4 <=> 6,7-dihydro-5-oxo-12-epi-LTB4
1310. RE3314: 6,7-dihydro-12-epi-LTB4 <=> 6,7-dihydro-5-oxo-12-epi-LTB4
1311. RE3310: 6,7-dihydro-leukotriene B4 <=> 6,7-dihydro-5-oxo-leukotriene B4
1312. RE3596: 12-oxo-20-carboxy-leukotriene B4 <=> 12-oxo-10,11-dihydro-20-COOH-LTB4
1313. RE1819: 12-oxo-c-LTB3 <=> 10,11-dihydro-12R-hydroxy-leukotriene C4
1314. RE3432: 10,11-dihydro-12-oxo-LTB4 <=> 10,11-dihydro-leukotriene B4
1315. RE3433: 10,11-dihydro-12-oxo-LTB4 <=> 10,11-dihydro-12-epi-leukotriene B4
1316. RE3435: 10,11-dihydro-20-dihydroxy-LTB4 => 10,11-dihydro-20-trihydroxy-leukotriene B4
1317. RE3437: 10,11-dihydro-20-trihydroxy-leukotriene B4 <=> 20-COOH-10,11-dihydro-LTB4
1318. RE3443: 3-oxo-5(S),12(R)-dihydroxy-eicosa-8-trans-6,14-cis-trienoyl-CoA <=> 3(S),10(R)-OH-octadeca-6-trans-4,12-cis-trienoyl-CoA
1319. RE3444: 3(S),10(R)-OH-octadeca-6-trans-4,12-cis-trienoyl-CoA <=> 3(S),10(R)-OH-octadeca-6-trans-4,12-cis-trienoate
1320. RE3445: 10,11-dihydro-LTB4-CoA => 5(S),12(R)-dihydroxy-eicosa-2,8-trans-6,14-cis-tetraenoyl-CoA
1321. RE3447: 5(S),12(R)-dihydroxy-eicosa-2,8-trans-6,14-cis-tetraenoyl-CoA <=> 3(S),5(S),12(R)-trihydroxy-eicosa-8-trans-6,14-cis-trienoyl-CoA
1322. RE3448: 3(S),5(S),12(R)-trihydroxy-eicosa-8-trans-6,14-cis-trienoyl-CoA <=> 3-oxo-5(S),12(R)-dihydroxy-eicosa-8-trans-6,14-cis-trienoyl-CoA
1323. RE3552: 20-oxo-leukotriene E4 <=> 20-COOH-leukotriene E4
1324. RE3577: 20-COOH-leukotriene E4 <=> CoA-20-COOH-LTE4
1325. RE3561: 20-CoA-20-oxo-leukotriene B4 => 18E-20-oxo-20-CoA-LTB4
1326. RE3559: 18,20-dioxo-20-CoA-leukotriene B4 <=> 18-CoA-18-oxo-dinorleukotriene B4
1327. RE3560: 18-CoA-18-oxo-dinorleukotriene B4 <=> omega-carboxy-trinor-leukotriene B4
1328. RE3563: 18E-20-oxo-20-CoA-LTB4 <=> 20-CoA-20-oxo-18R-hydroxyleucotriene B4
1329. RE3564: 20-CoA-20-oxo-18R-hydroxyleucotriene B4 <=> 18,20-dioxo-20-CoA-leukotriene B4
1330. RE3574: CoA-omega-COOH-dinor-LTE4 <=> 18-carboxy-dinor-LTE4
1331. RE3580: CoA-omega-COOH-dinor-LTE4 => CoA-18-COOH-16E-dinor-LTE5
1332. RE3575: CoA-20-COOH-18-oxo-LTE4 <=> CoA-omega-COOH-dinor-LTE4
1333. RE3572: CoA-20-COOH-18-oxo-LTE4 <=> 18(R)-hydroxy-20-oxo-20-CoA-LTE4
1334. RE3576: CoA-20-COOH-LTE4 => 18E-20-oxo-20-CoA-LTE4
1335. RE3578: 18E-20-oxo-20-CoA-LTE4 <=> 18(R)-hydroxy-20-oxo-20-CoA-LTE4
1336. RE3579: CoA-omega-COOH-tetranor-LTE3 <=> omega-COOH-tetranor-LTE3
1337. RE3585: CoA-omega-COOH-tetranor-LTE3 => 13E-tetranor-16-oxo-16-CoA-LTE4
1338. RE3584: 16,18-oxo-18-CoA-dinor-LTE4 <=> CoA-omega-COOH-tetranor-LTE3
1339. RE3573: 16,18-oxo-18-CoA-dinor-LTE4 <=> 16(S)-hydroxy-18-oxo-18-CoA-LTE4
1340. RE3581: CoA-18-COOH-16E-dinor-LTE5 <=> CoA-18-COOH-15E-dinor-LTE4
1341. RE3583: 16E-18-oxo-18-CoA-dinor-LTE4 <=> 16(S)-hydroxy-18-oxo-18-CoA-LTE4
1342. RE3582: CoA-18-COOH-15E-dinor-LTE4 <=> 16E-18-oxo-18-CoA-dinor-LTE4
1343. RE3586: 13E-tetranor-16-oxo-16-CoA-LTE4 <=> 13E-tetranor-16-carboxy-LTE4
1344. RE3407: Ascorbate + 12,13-epoxylinoleic acid radical => 12,13-epoxy-9-hydroperoxy-10E-octadecenoate + Monodehydroascorbate
1345. R07064: Phosphatidylcholine <=> 1-Acyl-sn-glycero-3-phosphocholine + Linoleate
1346. R03626: Linoleate => 13(S)-HPODE
1347. R07063: Linoleate => (6Z,9Z,12Z)-Octadecatrienoic acid
1348. R07055: Linoleate => 9(10)-EpOME
1349. R07056: Linoleate => 12(13)-EpOME
1350. R07057: Linoleate => 9(S)-HPODE
1351. RE3409: Linoleate => 11-HpODE
1352. RE3411: 13(S)-HPODE <=> Nonanoic acid + 4-hydroperoxy-2-nonenal
1353. RE3418: 13(S)-HPODE <=> 13-hydroxy-(9Z,11E)-octadecadienoate
1354. RE3406: 13(S)-HPODE <=> 13-oxy radical-octadecadienoate
1355. RE3259: 9(10)-EpOME <=> 9,10-hydroxyoctadec-12(Z)-enoate
1356. RE3258: 12(13)-EpOME <=> 12,13-hydroxyoctadec-9(Z)-enoate
1357. RE3332: 9(S)-HPODE <=> 9-hydroxyoctadecadienoate
1358. RE3333: 9(S)-HPODE <=> 9-hydroxyoctadecadienoate
1359. RE3413: 4-hydroxy-2-nonenal <=> 3,4-epoxynonanal
1360. RE3261: 9,10-hydroxyoctadec-12(Z)-enoate => 9-hydroxy-10-O-D-glucuronoside-12Z-octadecenoate
1361. RE3265: 9,10-hydroxyoctadec-12(Z)-enoate => 10-hydroxy-octadec-12Z-enoate-9-beta-D-glucuronide
1362. RE3260: 12,13-hydroxyoctadec-9(Z)-enoate => 12-hydroxy-13-O-D-glucuronoside-octadec-9Z-enoate
1363. RE3264: 12,13-hydroxyoctadec-9(Z)-enoate => 12-O-D-glucuronoside-13-hydroxyoctadec-9Z-enoate
1364. RE2346: 4-hydroperoxy-2-nonenal <=> 4-oxo-2-nonenal
1365. RE3416: 4-hydroperoxy-2-nonenal <=> 4-oxo-2-nonenal
1366. RE3415: 13-oxy radical-octadecadienoate <=> 12,13-epoxylinoleic acid radical
1367. RE3414: 13-oxy radical-octadecadienoate <=> pentyl radical + 13-oxo-9Z,11E-tridecadienoate
1368. RE3408: 12,13-epoxy-9-alkoxy-10E-octadecenoate <=> trans-4,5-epoxy-2(E)-decenal
1369. RE3419: 12,13-epoxy-9-hydroperoxy-10E-octadecenoate <=> 12,13-epoxy-9-alkoxy-10E-octadecenoate
1370. RE3410: 9,10-12,13-diepoxy-octadecanoate <=> 12,13-epoxy-9-alkoxy-10E-octadecenoate
1371. RE3412: 9,10-12,13-diepoxy-octadecanoate => 1-hydroperoxy-8-carboxyoctyl 3,4-epoxynon-(2E)-enyl ether
1372. RE3417: 1-hydroperoxy-8-carboxyoctyl 3,4-epoxynon-(2E)-enyl ether <=> Azelaic acid + 3,4-epoxynonanal
1373. RE3420: 1-hydroperoxy-8-carboxyoctyl 3,4-epoxynon-(2E)-enyl ether <=> 4-oxo-2-nonenal + Azelaic acid
1374. RE2882: Dihydrolipoamide <=> Lipoate
1375. RE1944: Lipoate <=> lipoyl-AMP
1376. RE2459: lipoyllysine <=> Lipoate + L-Lysine
1377. R03658: L-Lysine + tRNA(Lys) => L-Lysyl-tRNA
1378. R00447: L-Lysine => 6-Amino-2-oxohexanoate
1379. R01933: 2-Oxoadipate => Glutaryl-CoA
1380. R01940: 2-Oxoadipate => S-Glutaryldihydrolipoamide
1381. R02204: L-Pipecolate => 2,3,4,5-Tetrahydropyridine-2-carboxylate
1382. R02205: L-Pipecolate <=> 2,3,4,5-Tetrahydropyridine-2-carboxylate
1383. R02201: L-Pipecolate <=> delta1-Piperideine-2-carboxylate
1384. R02203: L-Pipecolate <=> delta1-Piperideine-2-carboxylate
1385. R00715: N6-(L-1,3-Dicarboxypropyl)-L-lysine <=> L-Lysine
1386. R00716: N6-(L-1,3-Dicarboxypropyl)-L-lysine <=> L-Lysine
1387. R02313: N6-(L-1,3-Dicarboxypropyl)-L-lysine <=> L-2-Aminoadipate 6-semialdehyde
1388. RE1254: 2,3,4,5-Tetrahydropyridine-2-carboxylate <=> L-2-Aminoadipate 6-semialdehyde
1389. R02488: Glutaryl-CoA => Crotonoyl-CoA
1390. R02571: Glutaryl-CoA <=> S-Glutaryldihydrolipoamide
1391. R01939: L-2-Aminoadipate <=> 2-Oxoadipate
1392. R03098: L-2-Aminoadipate => L-2-Aminoadipate adenylate
1393. R03284: 4-Trimethylammoniobutanal + Glycine <=> 3-Hydroxy-N6,N6,N6-trimethyl-L-lysine
1394. R03283: 4-Trimethylammoniobutanal <=> 4-Trimethylammoniobutanoate
1395. R02397: 4-Trimethylammoniobutanoate => Carnitine
1396. R03376: Protein lysine => Procollagen 5-hydroxy-L-lysine
1397. R03875: Protein lysine => Protein N6-methyl-L-lysine
1398. RE1540: 6-Amino-2-oxohexanoate <=> delta1-Piperideine-2-carboxylate
1399. R03451: N6,N6,N6-Trimethyl-L-lysine => 3-Hydroxy-N6,N6,N6-trimethyl-L-lysine
1400. R03102: L-2-Aminoadipate 6-semialdehyde <=> L-2-Aminoadipate
1401. R03103: L-2-Aminoadipate 6-semialdehyde <=> L-2-Aminoadipate
1402. R04390: alpha-Aminoadipoyl-S-acyl enzyme => L-2-Aminoadipate 6-semialdehyde
1403. R02399: 3-Dehydroxycarnitine <=> Carnitine
1404. R04866: Protein N6-methyl-L-lysine => Protein N6,N6-dimethyl-L-lysine
1405. R04867: Protein N6,N6-dimethyl-L-lysine => Protein N6,N6,N6-trimethyl-L-lysine
1406. R04863: L-2-Aminoadipate adenylate <=> alpha-Aminoadipoyl-S-acyl enzyme
1407. R00380: S-Adenosyl-L-methionine + DNA => S-Adenosyl-L-homocysteine + DNA 5-methylcytosine
1408. R04858: S-Adenosyl-L-methionine => S-Adenosyl-L-homocysteine
1409. R00177: S-Adenosyl-L-methionine => L-Methionine
1410. R00192: S-Adenosyl-L-homocysteine => L-Homocysteine
1411. RE3009: 3'-Phosphoadenylyl sulfate + Thioredoxin => Adenosine 3',5'-bisphosphate + Oxidized thioredoxin
1412. R00508: 3'-Phosphoadenylyl sulfate => Adenylylsulfate
1413. R00529: Sulfate => Adenylylsulfate
1414. R01289: L-Serine + L-Homocysteine => Cystathionine
1415. R01290: L-Serine + L-Homocysteine => L-Cystathionine
1416. R00891: L-Serine => L-Cysteine
1417. R00590: L-Serine <=> 2-Aminoacrylate
1418. R00652: L-Methionine + Glyoxylate <=> 4-Methylthio-2-oxobutanoic acid + Glycine
1419. R03659: L-Methionine + tRNA(Met) => L-Methionyl-tRNA
1420. R00648: L-Methionine => 4-Methylthio-2-oxobutanoic acid
1421. RE2030: L-Methionine <=> N-Acetylmethionine
1422. R00533: Sulfite => Sulfate
1423. R03650: L-Cysteine + tRNA(Cys) => L-Cysteinyl-tRNA(Cys)
1424. R00782: L-Cysteine => Pyruvate
1425. R00892: L-Cysteine <=> L-Cystine
1426. RE2811: L-Cysteine => L-Cystine
1427. R00893: L-Cysteine => 3-Sulfino-L-alanine
1428. R00896: L-Cysteine <=> Mercaptopyruvate
1429. RE2223: L-Cysteine <=> N-acetyl-L-cysteine
1430. R00946: L-Homocysteine => L-Methionine
1431. RE2812: L-Homocysteine => Homocystine
1432. R00509: Adenylylsulfate => 3'-Phosphoadenylyl sulfate
1433. R01687: Taurine <=> 5-Glutamyl-taurine
1434. R02408: L-Cystine => Thiocysteine
1435. R01682: L-Cysteate => Taurine
1436. R02433: L-Cysteate <=> 3-Sulfopyruvate
1437. R01681: Hypotaurine <=> Taurine
1438. R02466: 3-Sulfino-L-alanine => Hypotaurine
1439. R02619: 3-Sulfino-L-alanine <=> 3-Sulfinylpyruvate
1440. R03105: Mercaptopyruvate <=> Pyruvate
1441. RE3512: 4-Methylthio-2-oxobutanoic acid <=> 3-methylthiopropionyl-CoA
1442. R01001: L-Cystathionine => L-Cysteine + NH3 + 2-Oxobutanoate
1443. RE2156: L-Cystathionine <=> N-acetyl-L-cystathionine
1444. R03940: L-Methionyl-tRNA + 10-Formyltetrahydrofolate => Tetrahydrofolate + N-Formylmethionyl-tRNA
1445. RE2640: N-Acetylmethionine <=> L-Methionine
1446. R03104: 3-Mercaptolactate <=> Mercaptopyruvate
1447. RE1933: homocysteine thiolactone <=> L-Homocysteine
1448. RE2918: 3-oxolaur-cis-5-enoyl-CoA <=> 3-cis-Dodecenoyl-CoA
1449. RE2917: 3-oxomyrist-7-enoyl-CoA <=> cis-laur-5-enoyl-CoA
1450. RE2914: cis-myrist-7-enoyl-CoA <=> trans,cis-myristo-2,7-dienoyl-CoA
1451. RE2912: palmitoleate <=> palmitoleoyl-CoA
1452. RE2913: palmitoleoyl-CoA <=> trans,cis-hexadeca-2,9-dienoyl-CoA
1453. RE2916: 3-oxopalmitoleoyl-CoA <=> cis-myrist-7-enoyl-CoA
1454. RE2909: cis-(3S)-hydroxytetradec-7-enoyl-CoA <=> 3-oxomyrist-7-enoyl-CoA
1455. RE2919: trans,cis-hexadeca-2,9-dienoyl-CoA <=> (S)-3-hydroxypalmitoleoyl-CoA
1456. RE2908: (S)-3-hydroxypalmitoleoyl-CoA <=> 3-oxopalmitoleoyl-CoA
1457. RE2920: trans,cis-myristo-2,7-dienoyl-CoA <=> cis-(3S)-hydroxytetradec-7-enoyl-CoA
1458. RE2915: trans,cis-dodeca-2,5-dienoyl-CoA <=> cis-laur-5-enoyl-CoA
1459. RE2921: trans,cis-dodeca-2,5-dienoyl-CoA <=> 3(S)-3-hydroxydodecen-(5Z)-oyl-CoA
1460. RE2910: 3(S)-3-hydroxydodecen-(5Z)-oyl-CoA <=> 3-oxolaur-cis-5-enoyl-CoA
1461. R01009: GDPmannose + Dolichyl phosphate => Dolichyl phosphate D-mannose
1462. R04502: GDPmannose <=> GDP
1463. R01005: Dolichyl phosphate => Dolichyl beta-D-glucosyl phosphate
1464. R01007: Dolichyl phosphate <=> N-Acetyl-D-glucosaminyldiphosphodolichol
1465. R01018: Dolichol => Dolichyl phosphate
1466. R01004: Dolichyl diphosphate => Dolichyl phosphate
1467. R04494: N-Acetyl-D-glucosaminyldiphosphodolichol => N,N'-Diacetylchitobiosyldiphosphodolichol
1468. R05002: beta-D-Mannosyldiacetylchitobiosyldiphosphodolichol <=> alpha-D-Mannosyl-beta-D-mannosyl-
1469. R06238: alpha-D-Mannosyl-beta-D-mannosyl- <=> (GlcNAc)2 (Man)3 (PP-Dol)1
1470. R06258: (alpha-D-Mannosyl)4-beta-D-mannosyl- <=> (GlcNAc)2 (Man)6 (PP-Dol)1
1471. R06262: (alpha-D-Mannosyl)8-beta-D-mannosyl- <=> (Glc)1 (GlcNAc)2 (Man)9 (PP-Dol)1
1472. R06127: (GlcNAc)2 (Man)3 (PP-Dol)1 <=> (GlcNAc)2 (Man)4 (PP-Dol)1
1473. R05976: (Glc)3 (GlcNAc)2 (Man)9 (PP-Dol)1 <=> (Glc)3 (GlcNAc)2 (Man)9 (Asn)1
1474. R05979: (Glc)3 (GlcNAc)2 (Man)9 (Asn)1 <=> (Glc)2 (GlcNAc)2 (Man)9 (Asn)1
1475. R05981: (Glc)1 (GlcNAc)2 (Man)9 (Asn)1 <=> (GlcNAc)2 (Man)9 (Asn)1
1476. R05982: (GlcNAc)2 (Man)9 (Asn)1 <=> (GlcNAc)2 (Man)5 (Asn)1
1477. R05983: (GlcNAc)2 (Man)5 (Asn)1 => (GlcNAc)3 (Man)5 (Asn)1
1478. R05984: (GlcNAc)3 (Man)5 (Asn)1 <=> (GlcNAc)3 (Man)3 (Asn)1
1479. R05985: (GlcNAc)3 (Man)3 (Asn)1 => (GlcNAc)4 (Man)3 (Asn)1
1480. R05988: (GlcNAc)4 (Man)3 (Asn)1 <=> (GlcNAc)4 (LFuc)1 (Man)3 (Asn)1 (G00016)
1481. R05986: (GlcNAc)4 (Man)3 (Asn)1 => (GlcNAc)5 (Man)3 (Asn)1 (G00019)
1482. R05987: (GlcNAc)4 (Man)3 (Asn)1 => (GlcNAc)5 (Man)3 (Asn)1 (G00020)
1483. R05989: (GlcNAc)4 (LFuc)1 (Man)3 (Asn)1 (G00016) => (Gal)2 (GlcNAc)4 (LFuc)1 (Man)3 (Asn)1
1484. R05990: (Gal)2 (GlcNAc)4 (LFuc)1 (Man)3 (Asn)1 <=> (Gal)2 (GlcNAc)4 (LFuc)1 (Man)3 (Neu5Ac)2 (Asn)1
1485. R05991: (GlcNAc)5 (Man)3 (Asn)1 (G00020) => (GlcNAc)6 (Man)3 (Asn)1
1486. R05992: (GlcNAc)6 (Man)3 (Asn)1 => (GlcNAc)7 (Man)3 (Asn)1
1487. R05980: (Glc)2 (GlcNAc)2 (Man)9 (Asn)1 <=> (Glc)1 (GlcNAc)2 (Man)9 (Asn)1
1488. R06128: (GlcNAc)2 (Man)4 (PP-Dol)1 <=> (alpha-D-Mannosyl)4-beta-D-mannosyl-
1489. R06259: (GlcNAc)2 (Man)6 (PP-Dol)1 <=> (GlcNAc)2 (Man)7 (PP-Dol)1
1490. R06260: (GlcNAc)2 (Man)7 (PP-Dol)1 <=> (GlcNAc)2 (Man)8 (PP-Dol)1
1491. R06261: (GlcNAc)2 (Man)8 (PP-Dol)1 <=> (alpha-D-Mannosyl)8-beta-D-mannosyl-
1492. R06263: (Glc)1 (GlcNAc)2 (Man)9 (PP-Dol)1 <=> (Glc)2 (GlcNAc)2 (Man)9 (PP-Dol)1
1493. R06264: (Glc)2 (GlcNAc)2 (Man)9 (PP-Dol)1 <=> (Glc)3 (GlcNAc)2 (Man)9 (PP-Dol)1
1494. R05909: UDP-N-acetyl-D-glucosamine + (GalNAc)1 (Ser/Thr)1 => N-Acetyl-beta-D-glucosaminyl-1,3-N-acetyl-D-galactosaminyl-R
1495. R05910: UDP-N-acetyl-D-glucosamine + (GalNAc)1 (Ser/Thr)1 => (GalNAc)1 (GlcNAc)1 (Ser/Thr)1
1496. R05908: UDP-D-galactose + (GalNAc)1 (Ser/Thr)1 => beta-D-Galactosyl-1,3-N-acetyl-alpha-D-galactosaminyl-R
1497. R05914: CMP-N-acetylneuraminate + alpha-N-Acetylneuraminyl-2,3-beta-D-galactosyl-1,3-N-acetyl-alpha-D- <=> (Gal)1 (GalNAc)1 (Neu5Ac)2 (Ser/Thr)1
1498. R05911: CMP-N-acetylneuraminate + (GalNAc)1 (Ser/Thr)1 <=> (GalNAc)1 (Neu5Ac)1 (Ser/Thr)1
1499. R05907: UDP-N-acetyl-D-galactosamine + Protein serine => (GalNAc)1 (Ser/Thr)1
1500. R03514: N-Acetyl-beta-D-glucosaminyl-1,3-N-acetyl-D-galactosaminyl-R => N-Acetyl-beta-D-glucosaminyl-1,6-(N-acetyl-beta-D-glucosaminyl-1,3)-
1501. R04590: beta-D-Galactosyl-1,3-N-acetyl-alpha-D-galactosaminyl-R <=> alpha-N-Acetylneuraminyl-2,3-beta-D-galactosyl-1,3-N-acetyl-alpha-D-
1502. R04575: beta-D-Galactosyl-1,3-N-acetyl-alpha-D-galactosaminyl-R => beta-D-Galactosyl-1,3-(N-acetyl-beta-D-glucosaminyl-1,6)-N-acetyl-D-
1503. RE3120: Malonyl-CoA + eicosa-5,8,11,14,17-all-cis-pentaenoyl-CoA => 3-oxo-docosa-7,10,13,16,19-all-cis-pentaenoyl-CoA
1504. RE3170: Malonyl-CoA + (8Z,11Z,14Z,17Z)-eicosatetraenoyl-CoA => 3-oxo-docosa-10,13,16,19-all-cis-tetraenoyl-CoA
1505. RE3110: Malonyl-CoA + stearidonoyl-CoA => 3-keto-eicosa-8,11,14,17-all-cis-tetraenoyl-CoA
1506. RE3124: Malonyl-CoA + docosa-7,10,13,16,19-all-cis-pentaenoyl-CoA => 3-oxo-all-cis-6,9,12,15,18-tetracosapentaenoyl-CoA
1507. RE3174: Malonyl-CoA + all-cis-10,13,16,19-docosatetraenoyl-CoA => 3-oxo-tetracosa-12,15,18,21-all-cis-tetraenoyl-CoA
1508. RE3114: (9Z,12Z,15Z)-Octadecatrienoic acid <=> alpha-linolenoyl-CoA
1509. RE3132: timnodonate <=> eicosa-5,8,11,14,17-all-cis-pentaenoyl-CoA
1510. RE3146: nisinate <=> tetracosa-6,9,12,15,18,21-all-cis-hexaenoyl-CoA
1511. RE3109: alpha-linolenoyl-CoA => stearidonoyl-CoA
1512. RE3113: 3(S)-hydroxy-all-cis-8,11,14,17-eicosatetraenoyl-CoA <=> eicosa-2E,8Z,11Z,14Z,17Z-pentaenoyl-CoA
1513. RE3112: 3-keto-eicosa-8,11,14,17-all-cis-tetraenoyl-CoA <=> 3(S)-hydroxy-all-cis-8,11,14,17-eicosatetraenoyl-CoA
1514. RE3106: eicosa-2E,8Z,11Z,14Z,17Z-pentaenoyl-CoA <=> (8Z,11Z,14Z,17Z)-eicosatetraenoyl-CoA
1515. RE3107: (8Z,11Z,14Z,17Z)-eicosatetraenoyl-CoA => eicosa-5,8,11,14,17-all-cis-pentaenoyl-CoA
1516. RE3123: 2-trans-9,12,15,18,21-all-cis-tetracosahexaenoyl-CoA <=> tetracosa-9,12,15,18,21-all-cis-pentaenoyl-CoA
1517. RE3122: 3(S)-hydroxy-docosa-7,10,13,16,19-all-cis-pentaenoyl-CoA <=> 2-trans-7,10,13,16,19-all-cis-docosahexaenoyl-CoA
1518. RE3126: 3(S)-hydroxy-tetracosa-9,12,15,18,21-all-cis-pentaenoyl-CoA <=> 2-trans-9,12,15,18,21-all-cis-tetracosahexaenoyl-CoA
1519. RE3121: 3-oxo-docosa-7,10,13,16,19-all-cis-pentaenoyl-CoA <=> 3(S)-hydroxy-docosa-7,10,13,16,19-all-cis-pentaenoyl-CoA
1520. RE3125: 3-oxo-all-cis-6,9,12,15,18-tetracosapentaenoyl-CoA <=> 3(S)-hydroxy-tetracosa-9,12,15,18,21-all-cis-pentaenoyl-CoA
1521. RE3119: 2-trans-7,10,13,16,19-all-cis-docosahexaenoyl-CoA <=> docosa-7,10,13,16,19-all-cis-pentaenoyl-CoA